The Equilibrative Nucleoside Transporter (ENT) Family (TC 2.A.57)
============================================================

Transporter Classification Database family. Class 2: Electrochemical Potential-driven Transporters; subclass 2.A: Porters (uniporters, symporters, antiporters). Superfamily: Major Facilitator (MFS) Superfamily. 46 transport systems.

2.A.57.1.1  Equilibrative nucleoside transporter (ENT1) (present in the membranes surrounding the cell as well as eukaryotic organelles) (Lee et al., 2006). Residues 334 and 338 in TMS8 determine the inhibitor sensitivity, protein folding and catalytic turnover (Visser et al., 2007). The porter is inhibited by nanomolar concentrations of various structurally distinct coronary vasodilator drugs, including dipyridamole, dilazep, draflazine, soluflazine and nitrobenzylmercaptopurine ribonucleoside (NBMPR) (Paproski et al., 2008). It transports the A1 adenosine receptor agonist, tecadenoson (Lepist et al. 2013) and mediates gemcitabine (GEM) and folfirinox uptake, chemotheraputic agents for patients with metastatic pancreatic cancer (Orlandi et al. 2016). The matricellular protein, cysteine-rich angiogenic inducer 61 (CYR61), negatively regulates synthesis of the nucleoside transporters hENT1 and hCNT3, both of which transport gemcitabine (Hesler et al. 2016). These two transporters as well as ENT2 (TC# 2.A.57.1.8) are able to take up the adenosine analogue, fludarabine (AraFA), used to treat cancer (lymphomas and leukemia) (Gorzkiewicz et al. 2018). NEM modification of Cys(416), which is located at the inner extremity of TM10, results in inhibition of hENT1 uridine transport and NBMPR binding by constraining the protein in its inward-facing conformation (Yao et al. 2018). Ent1 transports nucleosides and bases, like Ent2, but Ent1 is more important than Ent2 or CNT3 in determining plasma adenosine concentrations (Altaweraqi et al. 2020). The Thr residue at position 336 may help determine inhibitor and substrate sensitivity (Boakes et al. 2022).
Example: SLC29A1 or Ent1 of Homo sapiens [Animals]
Substrates: gemcitabine, nucleoside, nucleobase
Protein: SLC29A1 (Q99808) - Equilibrative nucleoside transporter 1 - Homo sapiens (Human) - 11 TMS - Membrane / Multi-pass membrane protein
Structures: 6OB6, 6OB7
OMIM: 602193
PMIDs: 8986748, 10755314, 12384580, 14702039, 14574404, 15489334, 18669648, 19349973, 16959974, 12527552
Pfam: PF01733

2.A.57.1.2  Equilibrative nitrobenzylmercaptopurine riboside (NBMPR)-insensitive nucleoside transporter of 456 aas, ENT2 (Slc29a2). In humans, the same gene product is the nucleolar protein, HNP36 (function unknown).
Example: ENT2 (HNP36) of Mus musculus (Q61672) [Mammals]
Substrates: nucleoside
Protein: Slc29a2 (Q61672) - Equilibrative nucleoside transporter 2 - Mus musculus (Mouse) - 8 TMS - Nucleus membrane / Multi-pass membrane protein
PMIDs: 7639753
Pfam: PF01733

2.A.57.1.3  Equilibrative high affinity nucleoside transporter (nitrobenzyl-thioinosine-sensitive) (transports thymidine, adenosine, cytosine, and guanosine; inosine and hypoxanthine are poorly transported). Uridine uptake in the basolateral membrane of sertoli cells is selectively inhibited by 100 nM nitrobenzylmercaptopurine riboside (NBMPR, 6-S-[(4-nitrophenyl)methyl]-6-thioinosine) (Klein et al. 2013).
Example: rENT1 of Rattus norvegicus [Mammals]
Substrates: cytosine, adenosine, guanosine, uridine, thymidine, inosine, hypoxanthine
Protein: Slc29a1 (O54698) - Equilibrative nucleoside transporter 1 - Rattus norvegicus (Rat) - 11 TMS - Membrane / Multi-pass membrane protein
PMIDs: 9353301, 15489334
Pfam: PF01733

2.A.57.1.4  Equilibrative low affinity nucleoside transporter (nitrobenzyl-thioinosine-insensitive) (transports adenosine, inosine and hypoxanthine with high affinity; other nucleosides are transported with lower affinity) Mammals rENT2 of Rattus norvegicus
Substrates: adenosine, inosine, nucleoside, hypoxanthine
Protein: Slc29a2 (O54699) - Equilibrative nucleoside transporter 2 - Rattus norvegicus (Rat) - 10 TMS - Membrane / Multi-pass membrane protein
PMIDs: 9353301
Pfam: PF01733

2.A.57.1.5  The brain plasma membrane monoamine transporter, PMAT, Slc29A4 or ENT4, a polyspecific orgnaocation transporter. (transports serotonin [Km=110 μM), dopamine (Km=330 μM), metformin (Km=1.3 mM) and the neurotoxin, 1-methyl-4-phenylpyridinium (Km=33 μM)) (Nucleosides and nucleobases are not transported; transport is sensitive to the membrane potential, but is Na+ and Cl- independent.) (Engel et al., 2004). Also expressed in kidney apical membranes where it transports MPP+ by a ΔΨ-dependent process (Xia et al., 2007). TMSs 1 - 6 bear the substrate recognition site, and Glu206 in TMS5 determines the catioin specificiity. An E206Q mutant lost cation selectivity and transported uridine (Zhou et al. 2007). Residues Ile89 and thr220 influence its organic cation transport activity and sensitivity to inhibition by dilazep (Ho et al., 2012). May play a role in insulin secretion in β-cells (Kobayashi et al. 2016). Overexpression of SLC29A4 may provide a new option to stratify patients with high-risk neuroblastoma for treatment with 131I-mIBG (Evers 2023).
Example: SLC29A4 of Homo sapiens [Animals]
Substrates: N-methyl-4-phenylpyridinium, serotonin, dopamine, metformin
Protein: SLC29A4 (Q7RTT9) - Equilibrative nucleoside transporter 4 - Homo sapiens (Human) - 11 TMS - Cell membrane / Multi-pass membrane protein
OMIM: 609149
PMIDs: 15448143, 14702039, 15489334, 12446811, 16873718, 17018840, 17121826, 17393420
Pfam: PF01733

2.A.57.1.6  Equilibrative (Na+-independent) low affinity nucleoside transporter, hENT3 or SLC29A3 (transports nucleosides with broad selectivity and low affinity; also transports adenine). Relatively low sensitivity to classical nucleoside transport inhibitors, nitrobenzylthioinosine, dipyridamole, and dilazep. pH optimum=5.5; present in acidic intracellular compartments (Baldwin et al., 2005). (Present largely in the lysosomes). May cause histiocytosis, perturb lysosome function and upset macrophage homeostasis when defective (Hsu et al., 2012; Farooq et al., 2012). A single nucleotide polymorphism (SNP) in ENT3 may be a risk factor for squamous cell carcioma (Li et al. 2010). Mutations cause H syndrome, an autosomal recessive genodermatosis characterized by hyperpigmented and hypertrichotic skin (Liu et al. 2015).
Example: SLC29A3 of Homo sapiens [Animals]
Substrates: nucleoside
Protein: SLC29A3 (Q9BZD2) - Equilibrative nucleoside transporter 3 - Homo sapiens (Human) - 11 TMS - Membrane / Multi-pass membrane protein
OMIM: 612373, 612391
PMIDs: 11396612, 12384580, 12975309, 14702039, 15164054, 15489334, 15701636, 18940313, 17897319, 20595384, 19336477, 20199539, 20619369, 20399510, 19889517, 20140240, 21888995
Pfam: PF01733

2.A.57.1.7  The fluorouridine insensitive 1 (Fur1) or Ent3 pyrimidine nucleoside transporter (Traub et al., 2007). AtENT4, AtENT6 and AtENT7). Three paralogs, Ent4, Ent6 and Ent7, exhibited broad substrate specificity and transported the purine nucleosides adenosine and guanosine, as well as the pyrimidine nucleosides cytidine and uridine (Wormit et al. 2004). The apparent Km values were in the range 3-94 μM, and transport was inhibited strongly by deoxynucleosides, and to a smaller extent by nucleobases.
Example: Ent3 of Arabidopsis thaliana (Q9M0Y3) [Plants]
Substrates: pyrimidine, 5-fluorouridine
Protein: ENT3 (Q9M0Y3) - Equilibrative nucleotide transporter 3 - Arabidopsis thaliana (Mouse-ear cress) - 11 TMS - Membrane / Multi-pass membrane protein
PMIDs: 10617198, 12810710
Pfam: PF01733

2.A.57.1.8  Equilibrative nucleoside transporter 2 (36 kDa nucleolar protein HNP36) (Delayed-early response protein 12) (Equilibrative nitrobenzylmercaptopurine riboside-insensitive nucleoside transporter) (Equilibrative NBMPR-insensitive nucleoside transporter) (Hydrophobic nucleolar protein, 36 kDa) (Nucleoside transporter, ei-type) (Solute carrier family 29 member 2). Takes up the adenosine analogue, fludarabine (AraFA), used to treat cancer (lymphomas and leukemia) (Gorzkiewicz et al. 2018).
Example: SLC29A2 of Homo sapiens [Animals]
Substrates: ticagrelor, fludarabine phosphate, adenosine, nucleoside, hypoxanthine, mercaptopurine, nucleobase
Protein: SLC29A2 (Q14542) - Equilibrative nucleoside transporter 2 - Homo sapiens (Human) - 11 TMS - Basolateral cell membrane / Multi-pass membrane protein
PMIDs: 7639753, 9396714, 9478986, 12527552, 14702039, 16554811, 15489334, 12590919, 19413330, 16214850
Pfam: PF01733

2.A.57.1.9  Uncharacterized protein of 359 aas and 9 TMSs.
Example: UP of Chondrus crispus [Rhodophyta]
Protein: CHC_T00003528001 (R7Q8W2) - Stackhouse genomic scaffold, scaffold_193 - Chondrus crispus (Carragheen moss) - 9 TMS

2.A.57.1.10  ENT7 of 417 aas and 11 TMSs, an equilibrative nucleoside transporter in contrast to most plant ENT proteins which are concentrative, functioning by H+ symport (Girke et al. 2015). Binding of purine and pyrimidine nucleosides to the purified recombinant protein, and binding of nucleobases has been demonstrated (Girke et al. 2015).
Example: ENT7 of Arabidopsis thaliana (Mouse-ear cress) [Plants]
Substrates: hydron, pyrimidine ribonucleoside, nebularine, base
Protein: ENT7 (Q944P0) - Equilibrative nucleotide transporter 7 - Arabidopsis thaliana (Mouse-ear cress) - 11 TMS - Cell membrane / Multi-pass membrane protein

2.A.57.1.11  Putative transporter Bacteria Fusobacteria Putative transporter of Fusobacterium nucleatum (gi 19704274)

2.A.57.1.12  Putative equilibrative nucleoside transporter 1 isoform X1 of 432 aas and 11 TMSs.
Example: ENT of Harp seal herpesvirus
Protein: AJG42984.1 - equilibrative nucleoside transporter 1 isoform X1 - Harp seal herpesvirus - 11 TMS

2.A.57.1.13  Uncharacterized protein of 379 aas and 10 TMSs in a 5 + 5 TMS arrangement.
Example: UP of Entamoeba histolytica
Protein: C4M8V2 - Nucleoside transporter, putative - Entamoeba histolytica - 10 TMS

2.A.57.1.14  Putative nucleoside transporter of 481 aas and 12 TMSs.
Example: UP of Entamoeba histolytica
Protein: C4MAK6 - Nucleoside transporter, putative - Entamoeba histolytica - 12 TMS

2.A.57.1.15  Equilabrative nucleoside transporter of 445 aas and 11 TMSs. This system and the human isoforms are inhibited by nanomolar concentrations of dipyridamole, and residues involved in the binding have been identified (Visser et al. 2005).
Example: Ent of Caenorhabditis elegans
Substrates: nucleoside
Protein: ent-1 (G5EDJ3) - Equilibrative Nucleoside Transporter - Caenorhabditis elegans - 11 TMS

2.A.57.1.16  Equilibrative nucleoside transporter, ENT1 of 423 aas and 11 TMSs.
Example: ENT1 of Oryza sativa subsp. japonica (Rice)
Protein: Q4W6L4 - Equilibrative nucleoside transporter 1 - Oryza sativa subsp. japonica (Rice) - 11 TMS

2.A.57.1.17  Equilibrative nuceloside transporter 2, ENT2, of 418 aas and 11 TMSs. OsENT2 transports adenosine and uridine with high affinity (adenosine, Km = 3.0 μM; uridine, Km = 0.7 μm) (Hirose et al. 2005). Purine or pyrimidine nucleosides and 2'-deoxynucleosides strongly inhibit adenosine transport via OsENT2, suggesting that it possesses broad substrate specificity. OsENT2-mediated adenosine transport is resistant to the typical inhibitors of mammalian ENTs, nitrobenzylmercaptopurine ribonucleoside, dilazep, and dipyridamole. Transport activity is maximal at pH 5.0. In competition experiments with various cytokinins, adenosine transport is inhibited by isopentenyladenine riboside (iPR). Direct measurements with radiolabeled cytokinins demonstrated that OsENT2 mediated uptake of iPR (K(m) = 32 microm) and trans-zeatin riboside (K(m) = 660 microm), suggesting that OsENT2 participates in iPR transport in planta. In mature plants, OsENT2 is predominantly expressed in roots. The OsENT2 promoter drives expression in the scutellum during germination and in vascular tissues in germinated plants, suggesting participation in the retrieval of endosperm-derived nucleosides by the germinating embryo and in the long-distance transport of nucleosides in growing plants, respectively (Hirose et al. 2005). Three other ENTs have been partially characterized, Ent4, Ent6 and Ent7; all three proteins exhibit broad substrate specificity and transport the purine nucleosides adenosine and guanosine, as well as the pyrimidine nucleosides cytidine and uridine. The apparent Km values were in the range 3-94 μM, and transport was inhibited most strongly by deoxynucleosides, and to a lesser extent by nucleobases. Ent6 is in the plasma membrane (Wormit et al. 2004). Ent2 transports both nucleosides and bases, and is less important than Ent1 (Altaweraqi et al. 2020).
Example: ENT2 of Oryza sativa, Japonica group
Substrates: 9-ribosyl-trans-zeatin, 2'-deoxyribonucleoside, nucleoside, nucleobase, cytokinin
Protein: BAG95361.1 - unnamed protein product - Oryza sativa Japonica Group - 11 TMS

2.A.57.2.1  Concentrative nucleoside (adenosine, uridine, cytosine, tubercidin):H+ symporter, NT1.1 (The Leishmania major orthologue, NT1.1 (Q4QF58), also transports tubercidin) (Stein et al., 2003). TMS 5 is an amphipathic helix that forms part of the nucleoside translocation pathway (Valdés et al. 2004). The intracellular and extracellular gates have been defined by modeling FucP (Valdés et al. 2012; Valdés et al. 2014).
Example: NT1.1 of Leishmania donovani [Protozoa]
Substrates: hydron, cytosine, adenosine, uridine, 2'-deoxytubercidin
Protein: NT1.1 (O76343) - Nucleoside transporter 1.1 - Leishmania donovani - 11 TMS - Membrane / Multi-pass membrane protein
PMIDs: 9707568
Pfam: PF01733

2.A.57.2.2  Nucleoside (nucleobase, drug) transporter of 463 aas, AT1 or P2. Transports adenosine and adenine as well as the drugs, eflornithine, melarsoprol, pentamidine, diminazene and cordycepin (Schmidt et al. 2018; Zhang et al. 2022); Kasozi et al. 2022).
Example: TbAT1 of Trypanosoma brucei [Protozoa]
Substrates: diminazene, adenine, adenosine, cordycepin, Melarsoprol, nucleoside, nucleobase, pentamidine
Protein: Q9Y0H9 - TbAT1 aka AT1R - Trypanosoma brucei - 11 TMS - Membrane / Multi-pass membrane protein
PMIDs: 10398598
Pfam: PF01733

2.A.57.2.3  High affinity, concentrative nucleoside (inosine, formycin, guanosine):H+ symporter, NT2 (Stein et al., 2003). Mutations confer drug (formycin) resistance and drug transport deficiency (Galazka et al. 2006). Asp389 is critical for transporter function without affecting ligand affinity or plasma membrane targeting, but Asn175 and Asp389 (when mutated as a second site mutation) lie in close proximity to each other; second-site suppressor mutations cluster to one region of the transporter, suggested that Asp175 is conformationally sensitive (Arastu-Kapur et al. 2005). Development of glutamatergic/cholinergic postmitotic human neurons is induced by short-term treatment with nucleoside analogues such as cytosine β-D-arabinofuranoside, 2'-O-methyl substituted 2-deoxy-β-D-ribofuranosyl residues as glyconic moieties, and cladribine (Raasch et al. 2015; González-Burguera et al. 2016).
Example: NT2 of Leishmania donovani [Protozoa]
Substrates: hydron, guanosine, inosine, formycin A
Protein: NT2 (Q9NBV4) - Nucleoside transporter 2 - Leishmania donovani - 11 TMS - Membrane / Multi-pass membrane protein
PMIDs: 10783393
Pfam: PF01733

2.A.57.2.4  High-affinity (<5 μM) adenosine/inosine transporter, NT2ProtozoaNT2 of Trypanosoma brucei
Substrates: adenosine, inosine
Protein: Q9U763 - NT2 aka N2 - Trypanosoma brucei brucei - 11 TMS - Recycling endosome membrane / Multi-pass membrane protein
Structures: 1HXI
PMIDs: 11243819
Pfam: PF01733

2.A.57.2.5  High-affinity nucleobase transporter (transports adenine, hypoxanthine, xanthine, guanine, guanosine, allopurinol, and inosine) (Burchmore et al., 2003)ProtozoaNBT1 of Trypanosoma brucei brucei (AAO60071)
Substrates: adenine, guanine, guanosine, allopurinol, inosine, hypoxanthine, 9H-xanthine
Protein: Q86MB6 - NBT1 - Trypanosoma brucei brucei - 11 TMS - Membrane / Multi-pass membrane protein
PMIDs: 12707261
Pfam: PF01733

2.A.57.2.6  High affinity purine nucleobase (hypoxanthine, guanine, xanthine, adenine, allopurinol) transporter, NT3 (Ortiz et al., 2007)ProtozoaNT3 of Leishmania major (Q4QG33)
Substrates: adenine, guanine, allopurinol, hypoxanthine, 9H-xanthine
Protein: NT3 (Q4QG33) - NT3 - Leishmania major - 11 TMS - Mitochondrion inner membrane / Multi-pass membrane protein
PMIDs: 16020728
Pfam: PF01733

2.A.57.2.7  Low affinity adenine transporter, NT4 (Ortiz et al., 2007)ProtozoaNT4 of Leishmania major (Q4QH25)
Substrates: adenine
Protein: NT4 (Q4QH25) - NT4 - Leishmania major - 11 TMS - Mitochondrion inner membrane / Multi-pass membrane protein
PMIDs: 16020728
Pfam: PF01733

2.A.57.2.8  Nucleotide transporter 2, NT2, specific for inosine and guanosine, but mutations in TMS 4 which may line the channel allow uptake of adenosine (Arendt & Ullman et al., 2010). (Most similar to 2.A.57.2.3).
Example: NT2 of Crithidia fasciculata (Q9GTP4) [Eukaryota]
Substrates: guanosine, inosine
Protein: Q9GTP4 - Nucleoside transporter 2 - Crithidia fasciculata - 11 TMS
Pfam: PF01733

2.A.57.2.9  High affinity adenosine-specific nucleoside transporter (Arendt 2013). Similar to 2.A.547.2.1. A lysine residue in TMS4 plays an important role in substrate affinity.
Example: Adenosine transporter of Crithidia fasciculata [Protozoans]
Substrates: adenosine
Protein: AT1 (J9UD11) - Adenosine transporter 1 - Crithidia fasciculata - 11 TMS

2.A.57.2.10  Nucleoside/nucleobase transporter 1, AT-A or NT11.1, of 482 aas and 11 TMSs. Transports adenine, xanthine and hypoxanthine as well as the drug, pentamidine (Schmidt et al. 2018; Zhang et al. 2022).
Example: AT-A of Trypanosoma brucei
Substrates: adenine, nucleoside, hypoxanthine, 9H-xanthine, nucleobase, pentamidine
Protein: Tb09.244.2020 (Q38CR7) - Nucleoside transporter 1, putative - Trypanosoma brucei brucei (strain 927/4 GUTat10.1) - 11 TMS

2.A.57.2.11  Putative nucleoside transporter, NT3 or ENT3, of 437 aas and 11 TMSs in a 6 + 5 TMS arrangement.
Example: NT3 or Plasmodium falciparum
Substrates: nucleoside
Protein: NT3 (Q8IKE3) - Nucleoside transporter 3, putative - Plasmodium falciparum (isolate 3D7) - 11 TMS - Membrane / Multi-pass membrane protein

2.A.57.3.1  Nucleoside (uridine, adenosine, cytidine) transporter, Fun26p (intraorganellar) Yeast Fun26p of Saccharomyces cerevisiae
Substrates: cytidine, adenosine, uridine
Protein: FUN26 (P31381) - Nucleoside transporter FUN26 - Saccharomyces cerevisiae (strain ATCC 204508 / S288c) (Baker's yeast) - 11 TMS - Membrane / Multi-pass membrane protein
PMIDs: 8458570, 7731988, 10827169, 14562106, 18407956
Pfam: PF01733

2.A.57.3.2  Uncharacterized protein of 436 aas and 11 TMSs
Example: UP of Meliniomyces bicolor
Protein: XP_024740161 - XP_024740161.1 hypothetical protein K444DRAFT_523565 - Meliniomyces bicolor E - 11 TMS

2.A.57.3.3  Uncharacterized protein of 746 aas and 7 TMSs. This protein has its TMSs in the N-terminal half of the protein, and the C-terminal hydrophilic half shows statistically meaningful seqence similarity with cytochrome P450 isoforms (e.g., P10632) (Mustafa et al. 2020); M Saier, unpublished observation.
Example: UP of Aspergillus fumigatus
Protein: OXN28687 - OXN28687.1 hypothetical protein CDV57_01388 - Aspergillus fumigatus - 7 TMS

2.A.57.4.1  The parasite plasma membrane equilibrative nucleoside transporter, PfNT1 or PfENT1, of 422 aas and 11 or 12 TMSs in a 6 + 5 TMS arrangement. Both L- and D-nucleosides of both purines and pyrimidines are transported; L-nucleosides are transported with low affinity (transports adenosine, inosine and thymidine (KM values=1-2mM) (Downie et al., 2006)). ENT1 is the primary uptake transporter for purines, and transmembrane segments 2, 10 and 11 appear to line the purine permeation pathway (Riegelhaupt et al., 2010, Nishtala et al. 2018). Putative purine nucleoside interacting residues in the malaria parasite purine uptake transporter, PfENT1, are critical for transporter function (Dillague and Akabas 2023).
Example: PfNT1 of Plasmodium falciparum [Protozoa]
Substrates: glycyl-AMP zwitterion, pyrimidine ribonucleoside, telbivudine, 1-methylinosine, nebularine, nucleoside
Protein: Q9NIH7 - PfNT1 aka NT1 aka ENT1 - Plasmodium falciparum - 10 TMS - Cell membrane / Multi-pass membrane protein
PMIDs: 10744765, 10861212
Pfam: PF01733

2.A.57.4.2  The intracellular (endoplasmic reticulum) nucleoside transporter, NT2, of 585 aas and 11 TMSs in a 6 + 5 TMS arrangement. Transports purine nucleosides and 5-fluorouridine (PfNT-2; Downie et al., 2010)
Example: PfNT2 of Plasmodium falciparum (Q8IB78) [Protozoa]
Substrates: 7H-purine, 5-fluorouridine
Protein: NT2 (Q8IB78) - Nucleoside transporter, putative - Plasmodium falciparum (isolate 3D7) - 11 TMS
PMIDs: 12368864, 12368867

2.A.57.4.3  Uncharacterized protein of 443 aas and 11 TMSs.
Example: UP of Eimeria maxima
Protein: XP_013336621 - XP_013336621.1 adenosine transporter, putative - Eimeria maxima - 11 TMS

2.A.57.4.4  Adenine/adenosine uptake porter, NT4 or ENT4, of 434 aas and 11 TMSs in a 6 + 5 TMS arrangement.
Example: Nucleobase/nucleoside porter of Plasmodium falciparum
Substrates: adenine, adenosine, nucleoside, base
Protein: NT4 (Q8I2A8) - Nucleoside transporter 4 - Plasmodium falciparum (isolate 3D7) - 11 TMS - Membrane / Multi-pass membrane protein

2.A.57.4.5  Vacuolar protein sorting-associated protein 51, putative (VPS51) protein with two transmembrane domains of 6 and 5 TMSs, respectively, homologous to the transmembrane domains of 2.A.57.4.4 (NT4).
Example: NT5 of Plasmodium ovale curtisi
Protein: SBS80103.1 - vacuolar protein sorting-associated protein 51, putative (VPS51) - Plasmodium ovale curtisi - 8 TMS

2.A.57.5.1  Battenin (BTN) or ceroid lipofuscinosis neuronal-3 (CLN3), with 6 TMSs and the N- and C-termini in the cytoplasm (Nugent et al. 2008). May function in trafficking from the Golgi to the plasma membrane (Tecedor et al. 2013). Mutations give rise to the disease, juvenile neuronal ceroid lipofuscinosis (JNCL) or Batten disease in humans, a fatal childhood-onset neurodegenerative disorder caused by mutations in CLN3. May indirectly regulate activity of the Na+,K+-ATPase (Uusi-Rauva et al. 2008).
Example: Cln3 of Mus musculus [Animals]
Protein: Cln3 (Q61124) - Battenin - Mus musculus (Mouse) - 9 TMS - Lysosome membrane / Multi-pass membrane protein
PMIDs: 8812504, 9151313, 15489334, 19144319
Pfam: PF02487

2.A.57.5.2  Protein BTN1FungiYHC3 of Saccharomyces cerevisiae
Protein: YHC3 (P47040) - Protein BTN1 - Saccharomyces cerevisiae (strain ATCC 204508 / S288c) (Baker's yeast) - 11 TMS - Vacuole membrane / Multi-pass membrane protein
PMIDs: 9753630, 8641269, 17322287, 9219333, 10319861, 11053386, 14660799, 15701790
Pfam: PF02487

2.A.57.5.3  Protein BTN1YeastBTN1 of Candida albicans
Protein: BTN1 (Q59LX9) - Protein BTN1 - Candida albicans (strain SC5314 / ATCC MYA-2876) (Yeast) - 11 TMS - Vacuole membrane / Multi-pass membrane protein
PMIDs: 15123810
Pfam: PF02487

2.A.57.5.4  10 TMS homologue
Example: 10 TMS homologue of Trichomonas vaginalis [Parabasalia]
Protein: A2G2I4 - CLN3 protein - Trichomonas vaginalis - 10 TMS

2.A.57.5.5  Cln3 family protein of 513 aas and 11 putative TMSs.
Example: Cln3 family protein of Oxytricha trifallax [Alveolata]
Protein: J9IQ70 - Cln3 family protein - Oxytricha trifallax - 9 TMS

2.A.57.5.6  Uncharacterized protein of 5432 aas
Example: UP of Trypanosoma cruzi [Euglenozoa]
Protein: K4E1F0 - Uncharacterized protein - Trypanosoma cruzi - 11 TMS

2.A.57.5.7  Battenin homologue of 439 aas and 10 or 11 TMSs.
Example: Battenin of Acanthamoeba castellanii
Protein: ACA1_130490 (L8GNX5) - Battenin - Acanthamoeba castellanii str. Neff - 9 TMS - Lysosome membrane / Multi-pass membrane protein

2.A.57.5.8  Battenin or Cln3, of 438 aas and 11 TMSs, is phosphorylated on both serine and threonine residues by three protein kinases (Michalewski et al. 1998). The N-terminus of Battenin is a protein interaction domain (Moroziewicz et al. 2006). Cln3 is involved in microtubule-dependent, anterograde transport of late endosomes and lysosomes. CLN3 interacts directly with active, guanosine-5'-triphosphate (GTP)-bound Rab7 and with the Rab7-interacting lysosomal protein (RILP) that anchors the dynein motor (Uusi-Rauva et al. 2012). Loss-of-function mutations in CLN3 are responsible for juvenile-onset neuronal ceroid lipofuscinosis (JNCL), or Batten disease, which is an incurable lysosomal disease that manifests with vision loss, followed by seizures and progressive neurodegeneration, robbing children of motor skills, speech and cognition, and eventually leading to death in the second or third decade of life. A current understanding of CLN3 structure, function and dysfunction in JNCL can be found in (Cotman and Staropoli 2012). Mutational variability in CLN3 gives rise to JNCL (Sher et al. 2019). The N-terminus of Battenin is a protein interaction domain (Moroziewicz et al. 2006). Dysregulation of intracellular calcium homeostasis results from the absence of a functional CLN3 protein. and has been linked to synaptic dysfunction and accelerated apoptosis in vulnerable neuronal cells. Prolonged increased intracellular calcium may be a trigger for neuronal apoptosis and cellular loss in JNCL (An Haack et al. 2011).
Example: Cln3 of Homo sapiens
Protein: CLN3 (Q13286) - Battenin - Homo sapiens (Human) - 9 TMS - Lysosome membrane / Multi-pass membrane protein

2.A.57.6.1  Uncharacterized protein of 418 aas and 10 - 11 TMSs
Example: UP of Mycosphaerella pini (Red band needle blight fungus) (Dothistroma septosporum) [Fungi]
Protein: N1PXL2 - Uncharacterized protein - Mycosphaerella pini (strain NZE10 / CBS 128990) (Red band needle blight fungus) - 9 TMS

2.A.57.6.2  Uncharacterized protein of 467 aas and 10 TMSs.
Example: UP of Phialocephala scopiformis
Protein: XP_018075493.1 - hypothetical protein LY89DRAFT_778754 - Phialocephala scopiformis - 8 TMS